Organism: Homo sapiens
Type: enzyme
EC: 1.3.1.38
Location: Peroxisome
General function: Involved in regulation of apoptosis
Specific function: Participates in chain elongation of fatty acids. Has no 2,4-dienoyl-CoA reductase activity.
Domains: adh_short (PF00106)

Reactions
Acyl-CoA+NADP = trans-2,3-dehydroacyl-CoA+NADPH (experimental data)
reaction R07761 (experimental data)

Pathways
Biosynthesis of unsaturated fatty acids (map01040); fatty acid biosynthesis (map00061); Peroxisome (map04146)

Associated metabolites
NADP; NADPH; Octanoyl-CoA; Stearoyl-CoA; Palmityl-CoA; Tetradecanoyl-CoA; Lauroyl-CoA; (2E)-Dodecenoyl-CoA; trans-2-Hexenoyl-CoA; (2E)-Hexadecenoyl-CoA; (2E)-Tetradecenoyl-CoA; (2E)-Decenoyl-CoA; (2E)-Octenoyl-CoA; Decanoyl-CoA (n-C10:0CoA); trans-Octadec-2-enoyl-CoA; Adenine; Heptadecanoyl CoA; Eicosanoyl-CoA; Acetyl-CoA; Propionyl-CoA; Butyryl-CoA; Pentanoyl-CoA; Heptanoyl-CoA; Nonanoyl-CoA; Undecanoyl-CoA; Tetracosanoyl-CoA; Crotonoyl-CoA; Glutaconyl-CoA; 3Z-dodecenoyl-CoA; Isobutyryl-CoA; 2-Methylhexanoyl-CoA; Isovaleryl-CoA; Pristanoyl-CoA; 2-Methylbutyryl-CoA; Acrylyl-CoA; Hexanoyl-CoA; Hydrogen Ion

Gene Ontology
Biological process: phytol metabolic process; fatty acid biosynthetic process
Cellular component: peroxisomal membrane; mitochondrion
Function: oxidoreductase activity; binding; catalytic activity
Molecular function: nucleotide binding; trans-2-enoyl-CoA reductase (NADPH) activity
Process: regulation of programmed cell death; oxidation reduction; regulation of cell death; metabolic process; regulation of apoptosis; regulation of biological process; regulation of cellular process; biological regulation

References
PMID 14702039, PMID 15815621, PMID 15489334, PMID 18083107, PMID 10811639, PMID 11669066, PMID 11937624

Protein: Peroxisomal trans-2-enoyl-CoA reductase (gene PECR, UniProt Q9BY49, HMDBP01011, locus 2q35); also called 2,4-dienoyl-CoA reductase-related protein, DCR-RP, HPDHase, TERP, pVI-ARL